MIR92B (microRNA 92b)
Signalling relations curated in SPIKE. Organism: Homo sapiens.

- Downstream: MIR92B inhibits (-) CDKN1C. Luciferase activity assay [Sengupta 2009, PMID 19544458]